Myd88, CG2078 gene product from transcript CG2078-RB (Drosophila melanogaster)
============================================================

Lipid-related gene in the LIPID MAPS Proteome Database (LMP009001). Gene ID 35956. UniProt Q7K105.

Synonyms: CG2078; Dmel\CG2078; DmMyd88; DmMyD88; DMMYD88; dMyd88; dMyD88; dMYd88; EP(2)2535; kra; Kra; LD20892; myd88; MyD88; MYD88; Myd88F
Map Location: 45C5-45C5
GO function: phosphatidylinositol-4,5-bisphosphate binding (IMP); Toll binding (IPI)
GO process: antifungal peptide production (IMP); defense response to fungus (IMP); defense response to Gram-positive bacterium (IMP); dorsal/ventral pattern formation (IMP); immune response (TAS); innate immune response (NAS); positive regulation of antifungal peptide production (IDA); response to fungus (TAS); Toll signaling pathway (IGI)
GO component: plasma membrane (IDA)
Domains: DEATH-like_dom; Toll/interleukin-1 receptor homology (TIR) domain